Relations of Homo sapiens KCNN1 in HumanCyc, through Pathway Commons
Pathway Commons derived these pairs by rule from the database's reactions. Any PMIDs belong to those reactions, and may not test the pair.

KCNN1 catalyses a step that follows the step catalysed by SLC24A1.
KCNN1 catalyses a step that precedes the step catalysed by SLC24A1.
KCNN1 controls transport of the chemical potassium(1+) [PMID 9023774, 9230439, 9452476, 9831708, 10025409, 10219239 and 51 more].